1-Methyl-3-isobutylxanthine (part 4 of 34)
Homo sapiens, Comparative Toxicogenomics Database, MeSH D015056

- [INS protein co-treated with Dexamethasone co-treated with 1-Methyl-3-isobutylxanthine co-treated with Indomethacin co-treated with bisphenol F] results in increased expression of ATP1B2 mRNA (PMID 28628672)
- [INS protein co-treated with Dexamethasone co-treated with 1-Methyl-3-isobutylxanthine co-treated with Indomethacin co-treated with bisphenol F] results in decreased expression of ATP2A2 mRNA (PMID 28628672)
- [INS protein co-treated with Dexamethasone co-treated with 1-Methyl-3-isobutylxanthine co-treated with Indomethacin co-treated with bisphenol F] results in decreased expression of ATP5F1A mRNA (PMID 28628672)
- [INS protein co-treated with Dexamethasone co-treated with 1-Methyl-3-isobutylxanthine co-treated with Indomethacin co-treated with bisphenol A] results in decreased expression of ATP5F1D mRNA (PMID 28628672)
- [INS protein co-treated with Dexamethasone co-treated with 1-Methyl-3-isobutylxanthine co-treated with Indomethacin co-treated with bisphenol S] results in increased expression of ATP5MC1P5 mRNA (PMID 28628672)
- [INS protein co-treated with Dexamethasone co-treated with 1-Methyl-3-isobutylxanthine co-treated with Indomethacin co-treated with bisphenol F] results in increased expression of ATP5MF mRNA (PMID 28628672)
- [INS protein co-treated with Dexamethasone co-treated with 1-Methyl-3-isobutylxanthine co-treated with Indomethacin co-treated with bisphenol S] results in increased expression of ATP5MF mRNA (PMID 28628672)
- [INS protein co-treated with Dexamethasone co-treated with 1-Methyl-3-isobutylxanthine co-treated with Indomethacin co-treated with bisphenol F] results in increased expression of ATP6AP1 mRNA (PMID 28628672)
- [INS protein co-treated with Dexamethasone co-treated with 1-Methyl-3-isobutylxanthine co-treated with Indomethacin co-treated with bisphenol A] results in decreased expression of ATP6AP1L mRNA (PMID 28628672)
- [INS protein co-treated with Dexamethasone co-treated with 1-Methyl-3-isobutylxanthine co-treated with Indomethacin co-treated with bisphenol F] results in decreased expression of ATP6AP1L mRNA (PMID 28628672)
- [INS protein co-treated with Dexamethasone co-treated with 1-Methyl-3-isobutylxanthine co-treated with Indomethacin co-treated with bisphenol F] results in decreased expression of ATP6V0A1 mRNA (PMID 28628672)
- [INS protein co-treated with Dexamethasone co-treated with 1-Methyl-3-isobutylxanthine co-treated with Indomethacin co-treated with bisphenol S] results in decreased expression of ATP6V0A1 mRNA (PMID 28628672)
- [INS protein co-treated with Dexamethasone co-treated with 1-Methyl-3-isobutylxanthine co-treated with Indomethacin co-treated with bisphenol F] results in increased expression of ATP6V0B mRNA (PMID 28628672)
- [INS protein co-treated with Dexamethasone co-treated with 1-Methyl-3-isobutylxanthine co-treated with Indomethacin co-treated with bisphenol F] results in increased expression of ATP6V0D1 mRNA (PMID 28628672)
- [INS protein co-treated with Dexamethasone co-treated with 1-Methyl-3-isobutylxanthine co-treated with Indomethacin co-treated with bisphenol A] results in increased expression of ATRIP mRNA (PMID 28628672)
- [INS protein co-treated with Dexamethasone co-treated with 1-Methyl-3-isobutylxanthine co-treated with Indomethacin co-treated with bisphenol A] results in decreased expression of ATXN2 mRNA (PMID 28628672)
- [INS protein co-treated with Dexamethasone co-treated with 1-Methyl-3-isobutylxanthine co-treated with Indomethacin co-treated with bisphenol S] results in decreased expression of ATXN2 mRNA (PMID 28628672)
- [INS protein co-treated with Dexamethasone co-treated with 1-Methyl-3-isobutylxanthine co-treated with Indomethacin co-treated with bisphenol A] results in increased expression of ATXN7L1 mRNA (PMID 28628672)
- [INS protein co-treated with Dexamethasone co-treated with 1-Methyl-3-isobutylxanthine co-treated with Indomethacin] results in increased expression of AZGP1 mRNA (PMID 28628672)
- [INS protein co-treated with Dexamethasone co-treated with 1-Methyl-3-isobutylxanthine co-treated with Indomethacin co-treated with bisphenol F] results in decreased expression of AZIN2 mRNA (PMID 28628672)
- [INS protein co-treated with Dexamethasone co-treated with 1-Methyl-3-isobutylxanthine co-treated with Indomethacin co-treated with bisphenol S] results in decreased expression of B3GALNT2 mRNA (PMID 28628672)
- [INS protein co-treated with Dexamethasone co-treated with 1-Methyl-3-isobutylxanthine co-treated with Indomethacin co-treated with bisphenol A] results in increased expression of B3GALT4 mRNA (PMID 28628672)
- [INS protein co-treated with Dexamethasone co-treated with 1-Methyl-3-isobutylxanthine co-treated with Indomethacin co-treated with bisphenol F] results in increased expression of B3GALT4 mRNA (PMID 28628672)
- [INS protein co-treated with Dexamethasone co-treated with 1-Methyl-3-isobutylxanthine co-treated with Indomethacin co-treated with bisphenol S] results in decreased expression of B3GALT5-AS1 mRNA (PMID 28628672)
- [INS protein co-treated with Dexamethasone co-treated with 1-Methyl-3-isobutylxanthine co-treated with Indomethacin co-treated with bisphenol F] results in increased expression of B3GNT2 mRNA (PMID 28628672)
- [INS protein co-treated with Dexamethasone co-treated with 1-Methyl-3-isobutylxanthine co-treated with Indomethacin co-treated with bisphenol A] results in decreased expression of B3GNT5 mRNA (PMID 28628672)
- [INS protein co-treated with Dexamethasone co-treated with 1-Methyl-3-isobutylxanthine co-treated with Indomethacin co-treated with bisphenol A] results in increased expression of B3GNT9 mRNA (PMID 28628672)
- [INS protein co-treated with Dexamethasone co-treated with 1-Methyl-3-isobutylxanthine co-treated with Indomethacin co-treated with bisphenol A] results in increased expression of B4GALT5 mRNA (PMID 28628672)
- [INS protein co-treated with Dexamethasone co-treated with 1-Methyl-3-isobutylxanthine co-treated with Indomethacin co-treated with bisphenol F] results in increased expression of B4GALT5 mRNA (PMID 28628672)
- [INS protein co-treated with Dexamethasone co-treated with 1-Methyl-3-isobutylxanthine co-treated with Indomethacin co-treated with bisphenol F] results in increased expression of B4GALT7 mRNA (PMID 28628672)
- [INS protein co-treated with Dexamethasone co-treated with 1-Methyl-3-isobutylxanthine co-treated with Indomethacin co-treated with bisphenol F] results in increased expression of BACC1 mRNA (PMID 28628672)
- [INS protein co-treated with Dexamethasone co-treated with 1-Methyl-3-isobutylxanthine co-treated with Indomethacin co-treated with bisphenol S] results in increased expression of BACC1 mRNA (PMID 28628672)
- [INS protein co-treated with Dexamethasone co-treated with 1-Methyl-3-isobutylxanthine co-treated with Indomethacin co-treated with bisphenol A] results in decreased expression of BAG2 mRNA (PMID 28628672)
- [INS protein co-treated with Dexamethasone co-treated with 1-Methyl-3-isobutylxanthine co-treated with Indomethacin co-treated with bisphenol A] results in increased expression of BAG4 mRNA (PMID 28628672)
- [INS protein co-treated with Dexamethasone co-treated with 1-Methyl-3-isobutylxanthine co-treated with Indomethacin co-treated with bisphenol F] results in increased expression of BAG4 mRNA (PMID 28628672)
- [INS protein co-treated with Dexamethasone co-treated with 1-Methyl-3-isobutylxanthine co-treated with Indomethacin co-treated with bisphenol S] results in increased expression of BAG4 mRNA (PMID 28628672)
- [INS protein co-treated with Dexamethasone co-treated with 1-Methyl-3-isobutylxanthine co-treated with Indomethacin co-treated with bisphenol S] results in increased expression of BAG5 mRNA (PMID 28628672)
- [INS protein co-treated with Dexamethasone co-treated with 1-Methyl-3-isobutylxanthine co-treated with Indomethacin co-treated with bisphenol A] results in decreased expression of BAIAP2L2 mRNA (PMID 28628672)
- [INS protein co-treated with Dexamethasone co-treated with 1-Methyl-3-isobutylxanthine co-treated with Indomethacin co-treated with bisphenol A] results in decreased expression of BAX mRNA (PMID 28628672)
- [INS protein co-treated with Dexamethasone co-treated with 1-Methyl-3-isobutylxanthine co-treated with Indomethacin co-treated with bisphenol F] results in decreased expression of BAX mRNA (PMID 28628672)
- [INS protein co-treated with Dexamethasone co-treated with 1-Methyl-3-isobutylxanthine co-treated with Indomethacin co-treated with bisphenol S] results in decreased expression of BAX mRNA (PMID 28628672)
- [INS protein co-treated with Dexamethasone co-treated with 1-Methyl-3-isobutylxanthine co-treated with Indomethacin co-treated with bisphenol F] results in decreased expression of BAZ2A mRNA (PMID 28628672)
- [INS protein co-treated with Dexamethasone co-treated with 1-Methyl-3-isobutylxanthine co-treated with Indomethacin co-treated with bisphenol A] results in increased expression of BBIP1 mRNA (PMID 28628672)
- [INS protein co-treated with Dexamethasone co-treated with 1-Methyl-3-isobutylxanthine co-treated with Indomethacin co-treated with bisphenol F] results in increased expression of BBIP1 mRNA (PMID 28628672)
- [INS protein co-treated with Dexamethasone co-treated with 1-Methyl-3-isobutylxanthine co-treated with Indomethacin co-treated with bisphenol F] results in increased expression of BBLN mRNA (PMID 28628672)
- [INS protein co-treated with Dexamethasone co-treated with 1-Methyl-3-isobutylxanthine co-treated with Indomethacin co-treated with bisphenol A] results in increased expression of BBOF1 mRNA (PMID 28628672)
- [INS protein co-treated with Dexamethasone co-treated with 1-Methyl-3-isobutylxanthine co-treated with Indomethacin co-treated with bisphenol F] results in increased expression of BBS1 mRNA (PMID 28628672)
- [INS protein co-treated with Dexamethasone co-treated with 1-Methyl-3-isobutylxanthine co-treated with Indomethacin co-treated with bisphenol A] results in increased expression of BBS7 mRNA (PMID 28628672)
- [INS protein co-treated with Dexamethasone co-treated with 1-Methyl-3-isobutylxanthine co-treated with Indomethacin co-treated with bisphenol F] results in increased expression of BBS7 mRNA (PMID 28628672)
- [INS protein co-treated with Dexamethasone co-treated with 1-Methyl-3-isobutylxanthine co-treated with Indomethacin co-treated with bisphenol F] results in increased expression of BCAP31 mRNA (PMID 28628672)
- [INS protein co-treated with Dexamethasone co-treated with 1-Methyl-3-isobutylxanthine co-treated with Indomethacin co-treated with bisphenol A] results in increased expression of BCAS3 mRNA (PMID 28628672)
- [INS protein co-treated with Dexamethasone co-treated with 1-Methyl-3-isobutylxanthine co-treated with Indomethacin co-treated with bisphenol F] results in increased expression of BCAS3 mRNA (PMID 28628672)
- [INS protein co-treated with Dexamethasone co-treated with 1-Methyl-3-isobutylxanthine co-treated with Indomethacin co-treated with bisphenol A] results in decreased expression of BCAS4 mRNA (PMID 28628672)
- [INS protein co-treated with Dexamethasone co-treated with 1-Methyl-3-isobutylxanthine co-treated with Indomethacin co-treated with bisphenol F] results in decreased expression of BCAS4 mRNA (PMID 28628672)
- [INS protein co-treated with Dexamethasone co-treated with 1-Methyl-3-isobutylxanthine co-treated with Indomethacin co-treated with bisphenol A] results in increased expression of BCDIN3D mRNA (PMID 28628672)
- [INS protein co-treated with Dexamethasone co-treated with 1-Methyl-3-isobutylxanthine co-treated with Indomethacin co-treated with bisphenol S] results in increased expression of BCDIN3D mRNA (PMID 28628672)
- [INS protein co-treated with Dexamethasone co-treated with 1-Methyl-3-isobutylxanthine co-treated with Indomethacin co-treated with bisphenol A] results in increased expression of BCHE mRNA (PMID 28628672)
- [INS protein co-treated with Dexamethasone co-treated with 1-Methyl-3-isobutylxanthine co-treated with Indomethacin co-treated with bisphenol S] results in increased expression of BCL2 mRNA (PMID 28628672)
- [INS protein co-treated with Dexamethasone co-treated with 1-Methyl-3-isobutylxanthine co-treated with Indomethacin co-treated with bisphenol A] results in increased expression of BCL2L11 mRNA (PMID 28628672)
- [INS protein co-treated with Dexamethasone co-treated with 1-Methyl-3-isobutylxanthine co-treated with Indomethacin co-treated with bisphenol A] results in increased expression of BCL2L13 mRNA (PMID 28628672)
- [INS protein co-treated with Dexamethasone co-treated with 1-Methyl-3-isobutylxanthine co-treated with Indomethacin co-treated with bisphenol F] results in increased expression of BCL2L13 mRNA (PMID 28628672)
- [INS protein co-treated with Dexamethasone co-treated with 1-Methyl-3-isobutylxanthine co-treated with Indomethacin co-treated with bisphenol A] results in increased expression of BCL2L2 mRNA (PMID 28628672)
- [INS protein co-treated with Dexamethasone co-treated with 1-Methyl-3-isobutylxanthine co-treated with Indomethacin co-treated with bisphenol F] results in increased expression of BCL7A mRNA (PMID 28628672)
- [INS protein co-treated with Dexamethasone co-treated with 1-Methyl-3-isobutylxanthine co-treated with Indomethacin co-treated with bisphenol A] results in increased expression of BCL7B mRNA (PMID 28628672)
- [INS protein co-treated with Dexamethasone co-treated with 1-Methyl-3-isobutylxanthine co-treated with Indomethacin co-treated with bisphenol F] results in increased expression of BCL7B mRNA (PMID 28628672)
- [INS protein co-treated with Dexamethasone co-treated with 1-Methyl-3-isobutylxanthine co-treated with Indomethacin co-treated with bisphenol A] results in decreased expression of BCLAF1 mRNA (PMID 28628672)
- [INS protein co-treated with Dexamethasone co-treated with 1-Methyl-3-isobutylxanthine co-treated with Indomethacin co-treated with bisphenol S] results in decreased expression of BCLAF1 mRNA (PMID 28628672)
- [INS protein co-treated with Dexamethasone co-treated with 1-Methyl-3-isobutylxanthine co-treated with Indomethacin co-treated with bisphenol A] results in increased expression of BDH2 mRNA (PMID 28628672)
- [INS protein co-treated with Dexamethasone co-treated with 1-Methyl-3-isobutylxanthine co-treated with Indomethacin co-treated with bisphenol A] results in decreased expression of BDKRB1 mRNA (PMID 28628672)
- [INS protein co-treated with Dexamethasone co-treated with 1-Methyl-3-isobutylxanthine co-treated with Indomethacin co-treated with bisphenol S] results in decreased expression of BDKRB1 mRNA (PMID 28628672)
- [INS protein co-treated with Dexamethasone co-treated with 1-Methyl-3-isobutylxanthine co-treated with Indomethacin] results in decreased expression of BDKRB1 mRNA (PMID 28628672)
- [Bucladesine co-treated with 1-Methyl-3-isobutylxanthine co-treated with EGF protein co-treated with FGF2 protein co-treated with NGF protein co-treated with BDNF protein] results in increased expression of ENO2 mRNA (PMID 29698629)
- [Bucladesine co-treated with 1-Methyl-3-isobutylxanthine co-treated with EGF protein co-treated with FGF2 protein co-treated with NGF protein co-treated with BDNF protein] results in increased expression of MAP2 mRNA (PMID 29698629)
- [Bucladesine co-treated with 1-Methyl-3-isobutylxanthine co-treated with EGF protein co-treated with FGF2 protein co-treated with NGF protein co-treated with BDNF protein] results in increased expression of NEFL mRNA (PMID 29698629)
- [Bucladesine co-treated with 1-Methyl-3-isobutylxanthine co-treated with EGF protein co-treated with FGF2 protein co-treated with NGF protein co-treated with BDNF protein] results in increased expression of NEFM mRNA (PMID 29698629)
- [INS protein co-treated with Dexamethasone co-treated with 1-Methyl-3-isobutylxanthine co-treated with Indomethacin co-treated with bisphenol A] results in increased expression of BEST1 mRNA (PMID 28628672)
- [INS protein co-treated with Dexamethasone co-treated with 1-Methyl-3-isobutylxanthine co-treated with Indomethacin co-treated with bisphenol S] results in increased expression of BEST1 mRNA (PMID 28628672)
- [INS protein co-treated with Dexamethasone co-treated with 1-Methyl-3-isobutylxanthine co-treated with Indomethacin co-treated with bisphenol F] results in increased expression of BEST2 mRNA (PMID 28628672)
- [INS protein co-treated with Dexamethasone co-treated with 1-Methyl-3-isobutylxanthine co-treated with Indomethacin co-treated with bisphenol A] results in decreased expression of BEX1 mRNA (PMID 28628672)
- [INS protein co-treated with Dexamethasone co-treated with 1-Methyl-3-isobutylxanthine co-treated with Indomethacin co-treated with bisphenol F] results in decreased expression of BEX1 mRNA (PMID 28628672)
- [INS protein co-treated with Dexamethasone co-treated with 1-Methyl-3-isobutylxanthine co-treated with Indomethacin co-treated with bisphenol S] results in decreased expression of BEX1 mRNA (PMID 28628672)
- [INS protein co-treated with Dexamethasone co-treated with 1-Methyl-3-isobutylxanthine co-treated with Indomethacin] results in decreased expression of BEX1 mRNA (PMID 28628672)
- [INS protein co-treated with Dexamethasone co-treated with 1-Methyl-3-isobutylxanthine co-treated with Indomethacin co-treated with bisphenol A] results in decreased expression of BHLHE40 mRNA (PMID 28628672)
- [INS protein co-treated with Dexamethasone co-treated with 1-Methyl-3-isobutylxanthine co-treated with Indomethacin co-treated with bisphenol S] results in increased expression of BHLHE40 mRNA (PMID 28628672)
- [INS protein co-treated with Dexamethasone co-treated with 1-Methyl-3-isobutylxanthine co-treated with Indomethacin co-treated with bisphenol S] results in decreased expression of BHMT2 mRNA (PMID 28628672)
- [INS protein co-treated with Dexamethasone co-treated with 1-Methyl-3-isobutylxanthine co-treated with Indomethacin co-treated with bisphenol F] results in increased expression of BICRAL mRNA (PMID 28628672)
- [INS protein co-treated with Dexamethasone co-treated with 1-Methyl-3-isobutylxanthine co-treated with Indomethacin co-treated with bisphenol F] results in increased expression of BIRC2 mRNA (PMID 28628672)
- [INS protein co-treated with Dexamethasone co-treated with 1-Methyl-3-isobutylxanthine co-treated with Indomethacin co-treated with bisphenol A] results in decreased expression of BIRC5 mRNA (PMID 28628672)
- [INS protein co-treated with Dexamethasone co-treated with 1-Methyl-3-isobutylxanthine co-treated with Indomethacin co-treated with bisphenol S] results in decreased expression of BIRC5 mRNA (PMID 28628672)
- [INS protein co-treated with Dexamethasone co-treated with 1-Methyl-3-isobutylxanthine co-treated with Indomethacin co-treated with bisphenol S] results in decreased expression of BIVM mRNA (PMID 28628672)
- [INS protein co-treated with Dexamethasone co-treated with 1-Methyl-3-isobutylxanthine co-treated with Indomethacin co-treated with bisphenol A] results in increased expression of BKGD mRNA (PMID 28628672)
- [INS protein co-treated with Dexamethasone co-treated with 1-Methyl-3-isobutylxanthine co-treated with Indomethacin co-treated with bisphenol F] results in increased expression of BKGD mRNA (PMID 28628672)
- [INS protein co-treated with Dexamethasone co-treated with 1-Methyl-3-isobutylxanthine co-treated with Indomethacin co-treated with bisphenol A] results in increased expression of BMAL1 mRNA (PMID 28628672)
- [INS protein co-treated with Dexamethasone co-treated with 1-Methyl-3-isobutylxanthine co-treated with Indomethacin co-treated with bisphenol A] results in decreased expression of BMI1 mRNA (PMID 28628672)
- [INS protein co-treated with Dexamethasone co-treated with 1-Methyl-3-isobutylxanthine co-treated with Indomethacin co-treated with bisphenol A] results in increased expression of BMI1 mRNA (PMID 28628672)
- [INS protein co-treated with Dexamethasone co-treated with 1-Methyl-3-isobutylxanthine co-treated with Indomethacin co-treated with bisphenol S] results in decreased expression of BMI1 mRNA (PMID 28628672)
- [INS protein co-treated with Dexamethasone co-treated with 1-Methyl-3-isobutylxanthine co-treated with Indomethacin co-treated with bisphenol F] results in decreased expression of BMP2K mRNA (PMID 28628672)
- [INS protein co-treated with Dexamethasone co-treated with 1-Methyl-3-isobutylxanthine co-treated with Indomethacin co-treated with bisphenol A] results in decreased expression of BMP6 mRNA (PMID 28628672)
- [INS protein co-treated with Dexamethasone co-treated with 1-Methyl-3-isobutylxanthine co-treated with Indomethacin co-treated with bisphenol F] results in decreased expression of BMP6 mRNA (PMID 28628672)
- [INS protein co-treated with Dexamethasone co-treated with 1-Methyl-3-isobutylxanthine co-treated with Indomethacin co-treated with bisphenol S] results in decreased expression of BMP6 mRNA (PMID 28628672)
- [INS protein co-treated with Dexamethasone co-treated with 1-Methyl-3-isobutylxanthine co-treated with Indomethacin co-treated with bisphenol A] results in increased expression of BMPR1A mRNA (PMID 28628672)
- [INS protein co-treated with Dexamethasone co-treated with 1-Methyl-3-isobutylxanthine co-treated with Indomethacin co-treated with bisphenol A] results in decreased expression of BMS1 mRNA (PMID 28628672)
- [INS protein co-treated with Dexamethasone co-treated with 1-Methyl-3-isobutylxanthine co-treated with Indomethacin co-treated with bisphenol S] results in decreased expression of BMS1 mRNA (PMID 28628672)
- [INS protein co-treated with Dexamethasone co-treated with 1-Methyl-3-isobutylxanthine co-treated with Indomethacin co-treated with bisphenol F] results in increased expression of BNC1 mRNA (PMID 28628672)
- [INS protein co-treated with Dexamethasone co-treated with 1-Methyl-3-isobutylxanthine co-treated with Indomethacin co-treated with bisphenol A] results in increased expression of BNC2 mRNA (PMID 28628672)
- [INS protein co-treated with Dexamethasone co-treated with 1-Methyl-3-isobutylxanthine co-treated with Indomethacin co-treated with bisphenol S] results in decreased expression of BNC2 mRNA (PMID 28628672)
- [INS protein co-treated with Dexamethasone co-treated with 1-Methyl-3-isobutylxanthine co-treated with Indomethacin co-treated with bisphenol S] results in decreased expression of BOD1L1 mRNA (PMID 28628672)
- [INS protein co-treated with Dexamethasone co-treated with 1-Methyl-3-isobutylxanthine co-treated with Indomethacin co-treated with bisphenol F] results in increased expression of BORCS5 mRNA (PMID 28628672)
- [INS protein co-treated with Dexamethasone co-treated with 1-Methyl-3-isobutylxanthine co-treated with Indomethacin co-treated with bisphenol S] results in increased expression of BORCS5 mRNA (PMID 28628672)
- [INS protein co-treated with Dexamethasone co-treated with 1-Methyl-3-isobutylxanthine co-treated with Indomethacin co-treated with bisphenol A] results in increased expression of BORCS6 mRNA (PMID 28628672)
- [INS protein co-treated with Dexamethasone co-treated with 1-Methyl-3-isobutylxanthine co-treated with Indomethacin co-treated with bisphenol A] results in increased expression of BPNT2 mRNA (PMID 28628672)
- [INS protein co-treated with Dexamethasone co-treated with 1-Methyl-3-isobutylxanthine co-treated with Indomethacin co-treated with bisphenol F] results in increased expression of BPNT2 mRNA (PMID 28628672)
- [INS protein co-treated with Dexamethasone co-treated with 1-Methyl-3-isobutylxanthine co-treated with Indomethacin co-treated with bisphenol S] results in increased expression of BPNT2 mRNA (PMID 28628672)
- [INS protein co-treated with Dexamethasone co-treated with 1-Methyl-3-isobutylxanthine co-treated with Indomethacin co-treated with bisphenol F] results in decreased expression of BRD10 mRNA (PMID 28628672)
- [INS protein co-treated with Dexamethasone co-treated with 1-Methyl-3-isobutylxanthine co-treated with Indomethacin co-treated with bisphenol S] results in decreased expression of BRD3 mRNA (PMID 28628672)
- [INS protein co-treated with Dexamethasone co-treated with 1-Methyl-3-isobutylxanthine co-treated with Indomethacin co-treated with bisphenol A] results in increased expression of BRD7 mRNA (PMID 28628672)
- [INS protein co-treated with Dexamethasone co-treated with 1-Methyl-3-isobutylxanthine co-treated with Indomethacin co-treated with bisphenol F] results in decreased expression of BRD9 mRNA (PMID 28628672)
- [INS protein co-treated with Dexamethasone co-treated with 1-Methyl-3-isobutylxanthine co-treated with Indomethacin co-treated with bisphenol A] results in increased expression of BRIX1 mRNA (PMID 28628672)
- [INS protein co-treated with Dexamethasone co-treated with 1-Methyl-3-isobutylxanthine co-treated with Indomethacin co-treated with bisphenol A] results in increased expression of BROX mRNA (PMID 28628672)
- [INS protein co-treated with Dexamethasone co-treated with 1-Methyl-3-isobutylxanthine co-treated with Indomethacin co-treated with bisphenol F] results in increased expression of BROX mRNA (PMID 28628672)
- [INS protein co-treated with Dexamethasone co-treated with 1-Methyl-3-isobutylxanthine co-treated with Indomethacin co-treated with bisphenol S] results in increased expression of BROX mRNA (PMID 28628672)
- [INS protein co-treated with Dexamethasone co-treated with 1-Methyl-3-isobutylxanthine co-treated with Indomethacin co-treated with bisphenol F] results in decreased expression of BST1 mRNA (PMID 28628672)
- [INS protein co-treated with Dexamethasone co-treated with 1-Methyl-3-isobutylxanthine co-treated with Indomethacin co-treated with bisphenol F] results in decreased expression of BTAF1 mRNA (PMID 28628672)
- [INS protein co-treated with Dexamethasone co-treated with 1-Methyl-3-isobutylxanthine co-treated with Indomethacin co-treated with bisphenol S] results in decreased expression of BTAF1 mRNA (PMID 28628672)
- [INS protein co-treated with Dexamethasone co-treated with 1-Methyl-3-isobutylxanthine co-treated with Indomethacin co-treated with bisphenol S] results in decreased expression of BTBD6 mRNA (PMID 28628672)
- [INS protein co-treated with Dexamethasone co-treated with 1-Methyl-3-isobutylxanthine co-treated with Indomethacin co-treated with bisphenol S] results in decreased expression of BTBD7 mRNA (PMID 28628672)
- [INS protein co-treated with Dexamethasone co-treated with 1-Methyl-3-isobutylxanthine co-treated with Indomethacin co-treated with bisphenol A] results in increased expression of BTD mRNA (PMID 28628672)
- [INS protein co-treated with Dexamethasone co-treated with 1-Methyl-3-isobutylxanthine co-treated with Indomethacin co-treated with bisphenol S] results in increased expression of BTD mRNA (PMID 28628672)
- [INS protein co-treated with Dexamethasone co-treated with 1-Methyl-3-isobutylxanthine co-treated with Indomethacin co-treated with bisphenol A] results in increased expression of BTG1 mRNA (PMID 28628672)
- [INS protein co-treated with Dexamethasone co-treated with 1-Methyl-3-isobutylxanthine co-treated with Indomethacin co-treated with bisphenol F] results in increased expression of BTG2 mRNA (PMID 28628672)
- [INS protein co-treated with Dexamethasone co-treated with 1-Methyl-3-isobutylxanthine co-treated with Indomethacin co-treated with bisphenol S] results in increased expression of BTN3A1 mRNA (PMID 28628672)
- [INS protein co-treated with Dexamethasone co-treated with 1-Methyl-3-isobutylxanthine co-treated with Indomethacin co-treated with bisphenol S] results in decreased expression of BTNL2 mRNA (PMID 28628672)
- [INS protein co-treated with Dexamethasone co-treated with 1-Methyl-3-isobutylxanthine co-treated with Indomethacin co-treated with bisphenol S] results in decreased expression of BTRC mRNA (PMID 28628672)
- [INS protein co-treated with Dexamethasone co-treated with 1-Methyl-3-isobutylxanthine co-treated with Indomethacin co-treated with bisphenol A] results in decreased expression of BUB3 mRNA (PMID 28628672)
- [INS protein co-treated with Dexamethasone co-treated with 1-Methyl-3-isobutylxanthine co-treated with Indomethacin co-treated with bisphenol F] results in increased expression of C11ORF71 mRNA (PMID 28628672)
- [INS protein co-treated with Dexamethasone co-treated with 1-Methyl-3-isobutylxanthine co-treated with Indomethacin co-treated with bisphenol A] results in increased expression of C14ORF93 mRNA (PMID 28628672)
- [INS protein co-treated with Dexamethasone co-treated with 1-Methyl-3-isobutylxanthine co-treated with Indomethacin co-treated with bisphenol F] results in decreased expression of C15ORF39 mRNA (PMID 28628672)
- [INS protein co-treated with Dexamethasone co-treated with 1-Methyl-3-isobutylxanthine co-treated with Indomethacin co-treated with bisphenol S] results in decreased expression of C15ORF39 mRNA (PMID 28628672)
- [INS protein co-treated with Dexamethasone co-treated with 1-Methyl-3-isobutylxanthine co-treated with Indomethacin co-treated with bisphenol S] results in decreased expression of C19ORF18 mRNA (PMID 28628672)
- [INS protein co-treated with Dexamethasone co-treated with 1-Methyl-3-isobutylxanthine co-treated with Indomethacin co-treated with bisphenol A] results in increased expression of C1GALT1C1 mRNA (PMID 28628672)
- [INS protein co-treated with Dexamethasone co-treated with 1-Methyl-3-isobutylxanthine co-treated with Indomethacin co-treated with bisphenol F] results in increased expression of C1ORF159 mRNA (PMID 28628672)
- [INS protein co-treated with Dexamethasone co-treated with 1-Methyl-3-isobutylxanthine co-treated with Indomethacin co-treated with bisphenol A] results in increased expression of C1ORF167 mRNA (PMID 28628672)
- [INS protein co-treated with Dexamethasone co-treated with 1-Methyl-3-isobutylxanthine co-treated with Indomethacin co-treated with bisphenol A] results in increased expression of C1ORF21 mRNA (PMID 28628672)
